EC 4.1.1.35: UDP-glucuronate decarboxylase (BRENDA) (part 2 of 2)
Reaction: UDP-D-glucuronate = UDP-D-xylose + CO2

Kuang, B.; Zhao, X.; Zhou, C.; Zeng, W.; Ren, J.; Ebert, B.; Beahan, C.T.; Deng, X.; Zeng, Q.; Zhou, G.; Doblin, M.S.; Heazlewood, J.L.; Bacic, A.; Chen, X.; Wu, A.M. Role of UDP-glucuronic acid decarboxylase in xylan biosynthesis in Arabidopsis (2016), Mol. Plant, 9, 1119-1131 .
Organisms: Arabidopsis thaliana
Protein: UXS1 (Q8VZC0), UXS3 (Q9FIE8), UXS2 (Q9LZI2), UXS5 (Q9SN95), UXS6 (Q9ZV36)
Function: physiological function (a triple mutant lacking the cytosolic isoform Uxs3 Uxs5 Uxs6 triple mutant has an irregular xylem phenotype. Xylose levels decrease in the Uxs3 Uxs5 Uxs6 triple mutant and the xylan content declines. The molecular weight of noncellulosic polysaccharides in the triple mutant is lower than that in the wild type. Upon saccharification treatment stems of the Uxs3 Uxs5 Uxs6 triple mutant release monosaccharides with a higher efficiency than those of the wild type); physiological function (a triple mutant lacking the Golgi isoforms Uxs1 Usx2 Uxs4 shows no obvious phenotype)
Localisation: cytosol; Golgi apparatus
Names used: At2g28760; At3g46440; At3g53520; At3g62830; At5g59290; Uxs1; Uxs2; UXS3; UXS4; UXS5; UXS6

Ruan, N.; Dang, Z.; Wang, M.; Cao, L.; Wang, Y.; Liu, S.; Tang, Y.; Huang, Y.; Zhang, Q.; Xu, Q.; Chen, W.; Li, F. FRAGILE CULM 18 encodes a UDP-glucuronic acid decarboxylase required for xylan biosynthesis and plant growth in rice (2022), J. Exp. Bot., 73, 2320-2335.
Organisms: Oryza sativa Japonica Group
Protein: Q10N94
Function: physiological function (a mutant defective for fc18 exhibits brittleness with altered cell wall and pleiotropic defects in growth. The mutant has a decreased xylose level, and the xylan content in fc18 is lower. The fc18 mutant displays defective cellulose properties, which lead to an enhancement in biomass saccharification. Expression of genes involved in sugar metabolism and phytohormone signal transduction is largely altered in fc18)
Localisation: cytosol
Source tissue: widely expressed with higher expression in xylan-rich tissues
Names used: fc18; FRAGILE CULM 18; OC_Os03g16980 (locus name)